Signaling by Amyloid-like protein
Organism: Homo sapiens
Source: CellPhoneDB v5

Ligand -> receptor pairs (+ joins subunits):
APLP2 -> PIGR (ligand-receptor)
APLP2 -> PLXNA4 (ligand-receptor)

Ligand-side genes: APLP2 (Amyloid beta precursor like protein 2)
Receptor genes: PIGR (Polymeric immunoglobulin receptor); PLXNA4 (Plexin-A4)